Pathway figure: Gut flora-SCFAs-Th17/Treg regulatory axis
Paper: Short-chain fatty acids from gut microbiota restore Th17/Treg balance in rheumatoid arthritis: Mechanisms and therapeutic potential. Aimei Pang, et al. J Transl Autoimmun. 2025 Dec;11(NA). PMC12482344, F2

Caption: Gut flora-SCFAs-Th17/Treg regulatory axis. This figure illustrates the pivotal role of gut microbiota-derived SCFAs, including butyric, propionic, and acetic acid, in modulating immune homeostasis and joint inflammation. SCFAs, produced by commensal bacteria such as Bacteroidetes and Firmicutes, activate receptors GPR41 and GPR43 on immune cells. This signaling promotes the differentiation and function of anti-inflammatory Tregs and the production of cytokines IL-10 and TGF-β, while inhibiting the pro-inflammatory Th17/Th1 response and the production of IL-17, TNF-α, and IFN-γ. Concurrently, SCFAs can suppress osteoclastogenesis via the RANKL pathway and modulate dendritic cell (DC) and macrophage function, thereby restoring immune balance and mitigating the inflammatory processes that characterize RA
